Left side:
- 12-hydroxydodecanoate [12-hydroxylaurate]: CHEBI:36204; formula C12H23O3, charge -1; SMILES O=C([O-])CCCCCCCCCCCO
- NAD(+) [NAD(1−)]: CHEBI:57540; formula C21H26N7O14P2, charge -1; SMILES NC(=O)c1ccc[n+]([C@@H]2O[C@H](COP(=O)([O-])OP(=O)([O-])OC[C@H]3O[C@@H](n4cnc5c(N)ncnc54)[C@H](O)[C@@H]3O)[C@@H](O)[C@H]2O)c1
Right side:
- 12-oxododecanoate: CHEBI:144067; formula C12H21O3, charge -1; SMILES O=CCCCCCCCCCCC(=O)[O-]
- NADH [NADH(2−)]: CHEBI:57945; formula C21H27N7O14P2, charge -2; SMILES NC(=O)C1=CN([C@@H]2O[C@H](COP(=O)([O-])OP(=O)([O-])OC[C@H]3O[C@@H](n4cnc5c(N)ncnc54)[C@H](O)[C@@H]3O)[C@@H](O)[C@H]2O)C=CC1
- H(+) [hydron]: CHEBI:15378; formula H, charge 1; SMILES [H+]
Reaction SMILES (left to right): O=C([O-])CCCCCCCCCCCO.NC(=O)C1=CC=C[N+]([C@@H]2O[C@H](COP(=O)([O-])OP(=O)([O-])OC[C@H]3O[C@@H](N4C=NC5=C4N=CN=C5N)[C@H](O)[C@@H]3O)[C@@H](O)[C@H]2O)=C1>>[H]C(=O)CCCCCCCCCCC(=O)[O-].NC(=O)C1=CN([C@@H]2O[C@H](COP(=O)([O-])OP(=O)([O-])OC[C@H]3O[C@@H](N4C=NC5=C4N=CN=C5N)[C@H](O)[C@@H]3O)[C@@H](O)[C@H]2O)C=CC1.[H+]
Status: approved, chemically balanced.

Enzymes curated in Swiss-Prot (3 proteins, 3 organisms):
- Homo sapiens (Human): ADH7, All-trans-retinol dehydrogenase [NAD(+)] ADH7 (P40394; physiological direction left-to-right; experimental; PMID:9600267)
- Mus musculus (Mouse): Adh7, All-trans-retinol dehydrogenase [NAD(+)] ADH7 (Q64437; physiological direction left-to-right; by similarity)
- Rattus norvegicus (Rat): Adh7, All-trans-retinol dehydrogenase [NAD(+)] ADH7 (P41682; physiological direction left-to-right; by similarity)

Literature: PMID:9600267

These participants make up RHEA:60980: 12-hydroxydodecanoate + NAD(+) = 12-oxododecanoate + NADH + H(+)
Gene Ontology function: GO:0004022 alcohol dehydrogenase (NAD+) activity
Specific form of: a primary alcohol + NAD(+) = an aldehyde + NADH + H(+) (RHEA:10736)
